RHEA:72311: taurocholate(out) + glutathione(in) = taurocholate(in) + glutathione(out)

Left side:
- taurocholate (outside): CHEBI:36257; formula C26H44NO7S, charge -1; SMILES C[C@H](CCC(=O)NCCS(=O)(=O)[O-])[C@H]1CC[C@H]2[C@@H]3[C@H](O)C[C@@H]4C[C@H](O)CC[C@]4(C)[C@H]3C[C@H](O)[C@]12C
- glutathione [glutathionate(1−)] (inside): CHEBI:57925; formula C10H16N3O6S, charge -1; SMILES [NH3+][C@@H](CCC(=O)N[C@@H](CS)C(=O)NCC(=O)[O-])C(=O)[O-]
Right side:
- taurocholate (inside): CHEBI:36257; formula C26H44NO7S, charge -1; SMILES C[C@H](CCC(=O)NCCS(=O)(=O)[O-])[C@H]1CC[C@H]2[C@@H]3[C@H](O)C[C@@H]4C[C@H](O)CC[C@]4(C)[C@H]3C[C@H](O)[C@]12C
- glutathione [glutathionate(1−)] (outside): CHEBI:57925; formula C10H16N3O6S, charge -1; SMILES [NH3+][C@@H](CCC(=O)N[C@@H](CS)C(=O)NCC(=O)[O-])C(=O)[O-]
Reaction SMILES (left to right): [H][C@@]12C[C@H](O)CC[C@]1(C)[C@@]1([H])C[C@H](O)[C@@]3(C)[C@@]([H])(CC[C@]3([H])[C@H](C)CCC(=O)NCCS(=O)(=O)[O-])[C@]1([H])[C@H](O)C2.[NH3+][C@@H](CCC(=O)N[C@@H](CS)C(=O)NCC(=O)[O-])C(=O)[O-]>>[H][C@@]12C[C@H](O)CC[C@]1(C)[C@@]1([H])C[C@H](O)[C@@]3(C)[C@@]([H])(CC[C@]3([H])[C@H](C)CCC(=O)NCCS(=O)(=O)[O-])[C@]1([H])[C@H](O)C2.[NH3+][C@@H](CCC(=O)N[C@@H](CS)C(=O)NCC(=O)[O-])C(=O)[O-]
Status: approved, transport across a membrane, chemically balanced.

Literature: PMID:9632674
